Pathway: 3-deoxy-D-manno-octulosonate biosynthesis
Organism: Vibrio campbellii (strain ATCC BAA-1116)

Class: Carbohydrate biosynthesis

Sub-pathway: 3-deoxy-D-manno-octulosonate from D-ribulose 5-phosphate
Step 2 of 3: 2-dehydro-3-deoxyphosphooctonate aldolase, gene kdsA (VIBHAR_01254), UniProt A7MY69, EC 2.5.1.55
  D-arabinose 5-phosphate + phosphoenolpyruvate + H2O = 3-deoxy-alpha-D-manno-2-octulosonate-8-phosphate + phosphate [RHEA:14053]
  Location: Cytoplasm
  Evidence for the pathway: by sequence model
